Salb-GEM: Other Amino Acid Metabolism
Organism: Streptomyces albus J1074
1 reaction and 6 genes.
The model file names no subsystems; reactions are grouped by the subsystem or pathway that their identifiers have in BiGG, VMH, KEGG or MetaCyc, so a group may be only a fragment of its pathway.

1. choline dehydrogenase, EC 1.1.1.1, 1.1.99.1
   Choline + Nicotinamide adenine dinucleotide => Betaine aldehyde + H+ + Nicotinamide adenine dinucleotide - reduced  (cytoplasm)
   Genes: XNR_3104 or XNR_3882 or XNR_5118 or XNR_5598 or XNR_5600 or XNR_5829
   Note: Included by getModelFromHomology

Genes: XNR_3104, XNR_3882, XNR_5118, XNR_5598, XNR_5600, XNR_5829